XPT1 (SGD:S000003894)
GO-CAM causal activity model. Organism: Saccharomyces cerevisiae S288C.

Annotated activities:
- XPT1 has hypoxanthine phosphoribosyltransferase activity [PMID 10217799]
- XPT1 acts in XMP salvage [PMID 10217799]
- XPT1 acts in hypoxanthine metabolic process [PMID 10217799]
- XPT1 has xanthine phosphoribosyltransferase activity [PMID 10217799]
Other statements:
- XPT1 (located in cytoplasm) [PMID 14562095]